CBFA2T3
Type: protein
Organism: Homo sapiens
Identifier: O75081
Protein name: Transcriptional corepressor CBFA2T3

Targets:
CBFA2T3 down-regulates the activity of ZNF652 by binding. PMID 20116376
CBFA2T3 is a component of CBFA2T3/ZNF651 (complex). PMID 20116376